Subunit: GRIK2
Organism: Homo sapiens

Complexes listed under this subunit:
1. Glutamate_Kainate_2_4_complex: GRIK2, GRIK4 [CellChatDB, CellPhoneDB, ComplexPortal; PMID 14755292, 34706237]
2. Glutamate_Kainate_2_5_complex: GRIK2, GRIK5 [CellChatDB, CellPhoneDB, ComplexPortal; PMID 14755292, 34706237]
3. GLUK2-GLUK3 glutamate ionotropic kainate-type receptor complex: GRIK2, GRIK3 [ComplexPortal; PMID 14755292, 34706237]
4. GluK2 glutamate ionotropic kainate-type receptor complex: GRIK2 x2 [ComplexPortal, PDB; PMID 21893069, 34739836, 14755292, 34706237; PDB:3qxm, PDB:3QXM]